A biosynthetic gene cluster
Organism: Cyanothece sp. PCC 7822 (NCBI taxon 497965)
Biosynthetic class: PKS, Type I
Locus: CP002198.1, positions 2029235-2037562
Annotation: completeness complete, quality questionable.

Genes, in cluster order
- Cyan7822_1847 (ADN13832.1; 2775 aa, + strand): Polyketide Synthase. role: activation / processing; domain order CAL_domain - ACP - PKS_KS(Hybrid-KS) - PKS_AT - PKS_KR - PKS_PP

Assembly line
Module 1 on Cyan7822_1847 (PKS modular): ketosynthase - acyltransferase - ligase - ketoreductase - Sulfotransferase - thioesterase - ACP - ACP

References: PMID 24475038

This cluster makes 1-heptadecene (MIBiG BGC0001164).

Compounds
- 1-heptadecene: C17H34, 238.2661 Da; SMILES CCCCCCCCCCCCCCCC=C; database ids pubchem:23217